(3S,4S)-3-Hydroxytetradecane-1,3,4-tricarboxylate
KEGG compound C04529
Also called: (3S,4S)-3-Hydroxytetradecane-1,3,4-tricarboxylic acid

Properties
Formula: C17H30O7
Exact mass: 346.1992
Mol weight: 346.42

Reactions
(3S,4S)-3-Hydroxytetradecane-1,3,4-tricarboxylate + CoA <=> Lauroyl-CoA + H2O + 2-Oxoglutarate (R03859, EC 2.3.3.4)

Classification
Lipids > FA  Fatty acyls > FA01 Fatty Acids and Conjugates > FA0117 Dicarboxylic acids

Cross-references
PubChem: 7139
ChEBI: 15615 20084
LIPIDMAPS: LMFA01170075
NIKKAJI: J2.751.608D
